MNXR137108: Tween 20 transport via proton symport

Reaction: PMF [side 1] + Tween 20 [side 1] = PMF [side 2] + Tween 20 [side 2]
Mass and charge balanced. Transport between compartments.
Compounds:
- PMF (MNXM01; mnx:PMF), H, charge 1, SMILES [H+]
- Tween 20 (MNXM727912; metacycM:CPD-3566), C26H50O10, charge 0, SMILES CCCCCCCCCCCC(=O)OCCOCC(OCCO)C1OCC(OCCO)C1OCCO

The same reaction in each source database:
- ModelSEED rxn12595 (Tween 20 transport via proton symport): H+ [outside] + Tween 20 [outside] = H+ [inside] + Tween 20 [inside]
